Benzo[a]pyrene-trans-11,12-dihydrodiol <=> 11,12-Dihydroxybenzo[a]pyrene
KEGG reaction R09212

Equation:
Benzo[a]pyrene-trans-11,12-dihydrodiol <=> 11,12-Dihydroxybenzo[a]pyrene

Compounds:
11,12-Dihydroxybenzo[a]pyrene (C18280, C20H12O2)
Benzo[a]pyrene-trans-11,12-dihydrodiol (C18285, C20H14O2)

Substrate-product pairs:
11,12-Dihydroxybenzo[a]pyrene / Benzo[a]pyrene-trans-11,12-dihydrodiol (RC02454)

Pathways:
Polycyclic aromatic hydrocarbon degradation (map00624)
Microbial metabolism in diverse environments (map01120)

Enzymes:
(EC 1.3.-.-)

Comment:
benzo[a]pyrene-trans-11,12-dihydrodiol dehydrogenase
